Caption: Regulatory network required for Casparian strip formation in Arabidopsis. CASPs act as a local scaffold to recruit RBOHF, PER64, and ESB1 to help local lignin polymerization. MYB36 is a master regulator of activation of the expression of CASP1, ESB1, and PER64. The expression of MYB36 depends on SCR, a direct target of SHR. SHR only expresses in stele and moves to the endodermal cell via the symplastic pathway. To precisely restrict CS distribution on the cell membrane, two receptor-like kinases, SGN1 and SGN3, need to play a combinatorial role. The stele derived small peptides, CIFS move to endodermis by apoplastic pathway to bind directly to SGN3 to promote the intact CS. With the coordinative regulation of these components, A. thaliana can ensure the precision of spatiotemporal formation of CS in the endodermis directly contacting the stele.
Paper: Spatial Expression and Functional Analysis of Casparian Strip Regulatory Genes in Endodermis Reveals the Conserved Mechanism in Tomato. Pengxue Li, et al. Front Plant Sci. 2018;9:832. PMC6024017, F1
Pathway figure: Regulatory network required for Casparian strip formation in Arabidopsis
